Riboflavin biosynthesis in Escherichia fergusonii (strain ATCC 35469 / DSM 13698 / CCUG 18766 / IAM 14443 / JCM 21226 / LMG 7866 / NBRC 102419 / NCTC 12128 / CDC 0568-73)

Class: Cofactor biosynthesis

Sub-pathway: 2-hydroxy-3-oxobutyl phosphate from D-ribulose 5-phosphate
Step 1 of 1: 3,4-dihydroxy-2-butanone 4-phosphate synthase, gene ribB (EFER_2990), UniProt B7LQC3, EC 4.1.99.12
  D-ribulose 5-phosphate = (2S)-2-hydroxy-3-oxobutyl phosphate + formate + H(+) [RHEA:18457]
  Cofactors: Mg(2+), Mn(2+)
  Evidence for the pathway: by sequence model

Sub-pathway: 5-amino-6-(D-ribitylamino)uracil from GTP
Step 1 of 4: GTP cyclohydrolase-2, gene ribA (EFER_1677), UniProt B7LS01, EC 3.5.4.25
  GTP + 4 H2O = 2,5-diamino-6-hydroxy-4-(5-phosphoribosylamino)-pyrimidine + formate + 2 phosphate + 3 H(+) [RHEA:23704]
  Cofactors: Zn(2+)
  Function: Catalyzes the conversion of GTP to 2,5-diamino-6-ribosylamino-4(3H)-pyrimidinone 5'-phosphate (DARP), formate and pyrophosphate.
  Evidence for the pathway: by sequence model

Sub-pathway: riboflavin from 2-hydroxy-3-oxobutyl phosphate and 5-amino-6-(D-ribitylamino)uracil
Step 1 of 2: 6,7-dimethyl-8-ribityllumazine synthase, gene ribH (EFER_2610), UniProt B7LMH2, EC 2.5.1.78
  (2S)-2-hydroxy-3-oxobutyl phosphate + 5-amino-6-(D-ribitylamino)uracil = 6,7-dimethyl-8-(1-D-ribityl)lumazine + phosphate + 2 H2O + H(+) [RHEA:26152]
  Evidence for the pathway: by sequence model
